Operon: kefFC
Species: Escherichia coli K-12 MG1655
Database: RegulonDB 14.5
Location: 47246-49631, forward strand
Promoter sequences: the transcription start is the capital letter

Genes in order:
1. kefF (b0046): regulator of KefC-mediated potassium transport and quinone oxidoreductase
2. kefC (b0047): K+ : H+ antiporter KefC

Transcription units:
- kefF, kefC. Weak evidence.
